BCAR1: pathway-derived functional interactions
Reactome functional interaction network. Organism: Homo sapiens.

BCAR1 acts on [activation, catalysis, same complex, shared input] RAP1B.
BCAR1 acts on [activation, same complex, shared input] CRKL, RAPGEF1.
BCAR1 acts on [activation] MAP2K4, MAPK8, RHOA, VAV3.
BCAR1 acts on [catalysis] RAP2A, RAP2B, RAP2C.
BCAR1 acts on and is acted on by [activation, catalysis] RAC1.
BCAR1 acts on and is acted on by [activation] PIK3CA, PIK3R1.
BCAR1 inhibits (-) [inhibition, same complex, shared input] CRK.
BCAR1 is acted on by [activation, predicted] PTPN11.
BCAR1 is acted on by [activation, same complex, same reaction, shared input] JAK2, PTPN1.
BCAR1 is acted on by [activation, same complex, shared input] FYN, ITGAV, KDR, PDGFB, PDGFRB, SRC, YES1.
BCAR1 is acted on by [activation] BLK, CDC42, CSF1, CXCL12, CXCR4, EFNA1, EPHA2, FGR, FLT4, GDNF, GFRA1, GNB1, GNG2, HCK, HGF, IGF1, IGF1R, IRS1, LCK, LYN, MET, PRKCA, PRKCB, PRKCD, PRKCE, PRKCG, PRKCH, PRKCQ, RET, RPS6KB1, SPP1, SYK, TNK2, VEGF, VEGFR1.
BCAR1 is acted on by [catalysis, same complex, shared input] PTK2, PTK2B.
BCAR1 is acted on by [catalysis] PTPN12.
BCAR1 is acted on by [expression control] FOSL2.
BCAR1 is functionally linked, without direction, to [predicted, same complex] ACTN1, VCL.
BCAR1 is functionally linked, without direction, to [same complex, shared input] APBB1IP, CBL, CSF1R, DCC, DOCK1, ELMO1, ELMO2, ESR1, FGA, FGB, FGG, FN1, HSP90AA1, ITGA2B, ITGB3, NCK1, NCK2, NTN1, PDGFA, PDGFRA, PELP1, PTK6, PXN, RAP1A, SHB, TLN1, TRIP6, VEGFA, VWF.
BCAR1 is functionally linked, without direction, to [same complex] ACTN3, CAPN1, CSK, DKFZP666O0110, ITGB1.
BCAR1 is inhibited by (-) [inhibition] GNAI1, GNAI2, GNAI3, GNAO1, GNAZ, PTP4A3, RGS1.